Pseudoivalin
KEGG compound C09534

Properties:
  Formula: C15H20O3
  Exact mass: 248.1412
  Mol weight: 248.32

Classification:
  Phytochemical compounds > Terpenoids > Sesquiterpenoids (C15) > Guaianolide

Cross-references:
  CAS: 1461-34-3
  PubChem: 11725
  KNApSAcK: C00003355
  NIKKAJI: J20.737C
